Wnt signaling in biliary development, proliferation, and fibrosis
Wnt signaling in biliary development, proliferation, and fibrosis. Lipeng Tian, et al. Exp Biol Med (Maywood). 2022 Feb;247(4):360-367. PMC8899336, F2

Illustration of the effects of Wnt pathway in embryonic biliary epithelial cell development. Wnt pathway is precisely regulated in every development stage from embryonic stem cells to functional mature cholangiocytes, biliary epithelial cells. Wnt activation can potentiate the definitive endoderm (DE) differentiation from ESC, while it must be inhibited to pattern the DE into foregut fate. However, Wnt activation determines the hepatic fate from foregut along with BMP4 and FGF signaling. Wnt pathway is also important for the proliferation and survival of hepatoblasts. Wnt activation plays a critical role in the differentiation of cholangiocytes from the hepatoblasts. (A color version of this figure is available in the online journal.)

Text mining of the figure suggests these Homo sapiens genes: FGF4, BMP4, HGF
